Nucleate erythrocyte maturation by rps9 Drer
GO-CAM causal activity model. Organism: Danio rerio.

Activities:
1. activity of rps9 [PMID 31619461]
   is causally upstream of or within nucleate erythrocyte maturation [PMID 31619461]
Other statements:
- molecular_function
- nucleate erythrocyte maturation
- rps9

Gene products: rps9